UGT2B7 (Homo sapiens): relations recorded in PhosphoSitePlus

UGT2B7 has its phosphorylation controlled by SRC [PMID 19289110, 20562096, 21056984].